cis-21-cis-37--C38oyl-ACP (cpd16923) in ModelSEED biochemistry

formula C51H95N2O8PRS, charge -1, mass 927.0

Formed in:
- NADPH + H+ + Malonyl-acyl-carrierprotein- + cis-21-C38oyl-ACP <=> H2O + NADP + CO2 + ACP + cis-21-cis-37--C38oyl-ACP (rxn13434)
Consumed in:
- 6 NADH + 6 NADPH + 12 H+ + 6 Malonyl-acyl-carrierprotein- + cis-21-cis-37--C38oyl-ACP <=> 6 H2O + 6 NAD + 6 NADP + 6 CO2 + 6 ACP + cis-21-cis-37--C52oyl-ACP (rxn13459)